Reaction: CRCK1 + ATP = phosphorylated CRCK1 + ADP
Not balanced or not checked.
Compounds:
- CRCK1 (MNXM1100271; sabiorkM:31348)
- ATP (MNXM3; chebi:30616), C10H12N5O13P3, charge -4, SMILES NC1=NC=NC2=C1N=CN2[C@@H]1O[C@H](COP(=O)([O-])OP(=O)([O-])OP(=O)([O-])[O-])[C@@H](O)[C@H]1O
- phosphorylated CRCK1 (MNXM1100272; sabiorkM:31349)
- ADP (MNXM40333; chebi:456216), C10H12N5O10P2, charge -3, SMILES NC1=NC=NC2=C1N=CN2[C@@H]1O[C@H](COP(=O)([O-])OP(=O)([O-])[O-])[C@@H](O)[C@H]1O

The same reaction in each source database:
- SABIO-RK: ATP + CRCK1 = ADP + phosphorylated CRCK1

Names: non-specific serine/threonine protein kinase
EC numbers: 2.7.11.1 (non-specific serine/threonine protein kinase)
Source identifiers: SABIO-RK 15241
MetaNetX MNXR173012
